Published model iJS747: Porphyrin and chlorophyll metabolism
Organism: Geobacter sulfurreducens PCA
2 reactions and 2 genes.
The model file names no subsystems; reactions are grouped by the subsystem or pathway that their identifiers have in BiGG, VMH, KEGG or MetaCyc, so a group may be only a fragment of its pathway.

reaction | equation | compartment | EC | gene rule | PMID
CYRDAAT: cob(I)yrinic acid a,c-diamide adenosyltransferase | atp + co1dam + h -> adcobdam + pppi | cytoplasm | 2.5.1.17 | GSU1577 | -
SHCHD: sirohydrochlorin dehydrogenase | nadp + shcl -> h + nadph + srch | cytoplasm | - | GSU3282 | -